Organism: Pectobacterium carotovorum subsp. carotovorum (strain PC1)

Sub-pathway: S-adenosylmethioninamine from S-adenosyl-L-methionine
Step 1 of 1: S-adenosylmethionine decarboxylase proenzyme, gene speD (PC1_3130), UniProt C6DC59, EC 4.1.1.50
  S-adenosyl-L-methionine + H(+) = S-adenosyl 3-(methylsulfanyl)propylamine + CO2 [RHEA:15981]
  Cofactors: pyruvate
  Function: Catalyzes the decarboxylation of S-adenosylmethionine to S-adenosylmethioninamine (dcAdoMet), the propylamine donor required for the synthesis of the polyamines spermine and spermidine from the diamine putrescine.
  Evidence for the pathway: by sequence model

Pathway: S-adenosylmethioninamine biosynthesis (amine and polyamine biosynthesis) in Pectobacterium carotovorum subsp. carotovorum (strain PC1).
